Pyruvate metabolism (SABIO-RK pathway) (part 2 of 2)

59. H2O + NADP+ + Methylglyoxal <-> Pyruvate + H+ + NADPH
   2-oxoaldehyde dehydrogenase (NADP+) (EC 1.2.1.49): Capra hircus; Homo sapiens; Ovis aries; Rattus norvegicus
   2-oxoaldehyde dehydrogenase (NAD+) (EC 1.2.1.23): Ovis aries
   aminobutyraldehyde dehydrogenase (EC 1.2.1.19): Escherichia coli patD (P77674)
   activators (+): 2-Amino-1-propanol; L-2-Aminopropan-1-ol; L-Serine methyl ester
60. NAD+ + H2O + Methylglyoxal <-> Pyruvate + NADH + H+
   2-oxoaldehyde dehydrogenase (NAD+) (EC 1.2.1.23): Capra hircus; Ovis aries
   lactaldehyde dehydrogenase (EC 1.2.1.22): Escherichia coli aldA (P25553)
   aminobutyraldehyde dehydrogenase (EC 1.2.1.19): Escherichia coli patD (P77674)
   activators (+): L-2-Aminopropan-1-ol
   inhibitors (-): NADP+
61. H2O + (R)-S-Lactoylglutathione <-> Reduced glutathione + D-Lactate
   hydroxyacylglutathione hydrolase (EC 3.1.2.6): Arabidopsis thaliana GLX2-2 (O24496); Aves; Bos taurus; Brassica juncea; Candida albicans; Escherichia coli gloB (P0AC84); Homo sapiens HAGH (Q16775); Mammalia; Mus musculus; Pituophis catenifer; Plasmodium falciparum; Rana catesbeiana; Rattus norvegicus Hagh (O35952); Saccharomyces cerevisiae; Squalus acanthias
   inhibitors (-): Dioleoyl phosphatidic acid; Dipalmitoyl phosphatidylserine; Hemithioacetal; Phosphatidylserine; S-(N-hydroxy-N-clorophenylcarbamoyl)glutathione; S-Carbobenzoxyglutathione; S-N-hydroxy-N-bromophenylcarbamoyl glutathione; S-p-Nitronezoxycarbonylglutathione
62. (R)-S-Lactoylglutathione <-> Reduced glutathione + Methylglyoxal
   lactoylglutathione lyase (EC 4.4.1.5): Escherichia coli; Homo sapiens GLO1 (Q04760); Onchocerca volvulus; Rattus norvegicus Glo1 (Q6P7Q4); Saccharomyces cerevisiae; Schizosaccharomyces pombe; Sus scrofa
63. Pyruvate + NADP+ + Coenzyme A <-> H+ + NADPH + CO2 + Acetyl-CoA
64. Pyruvate + CO2 <-> Enol-Oxaloacetate
65. Pyruvate + ATP + H2O <-> Phosphoenolpyruvate + Phosphate + AMP
   pyruvate kinase (EC 2.7.1.40): Oncorhynchus mykiss PK (Q98TA0)
   pyruvate, water dikinase (EC 2.7.9.2): Escherichia coli ppsA (P23538); Pyrococcus furiosus ppsA (P42850)
   cofactors: Mg2+; Mn2+
66. Pyruvate <-> CO2 + Acetaldehyde
   pyruvate decarboxylase (EC 4.1.1.1): Acetobacter pasteurianus pdc (Q8L388); Oryza sativa PDC2 (A2XFI3); Saccharomyces cerevisiae PDC1 (P06169), PDC5 (P16467), PDC6 (P26263); Sarcina ventriculi ipdC_2 (Q93EN4); Scheffersomyces stipitis; Triticum aestivum; Zea mays; Zymobacter palmae pdc (Q8KTX6); Zymomonas mobilis pdc (P06672)
   indolepyruvate decarboxylase (EC 4.1.1.74): Enterobacter cloacae ipdC (P23234)
   benzoylformate decarboxylase (EC 4.1.1.7): Pseudomonas putida mdlC (P20906)
   phosphonopyruvate decarboxylase (EC 4.1.1.82): Bacteroides fragilis
   activators (+): ADP; ATP; Mg2+
   inhibitors (-): 2-p-Toluidinonaphthalene-6-sulfonate; AMP; Cl-; K+; Phosphate
   cofactors: Mg2+; Thiamine diphosphate
67. Pyruvate + ATP + Phosphate <-> Phosphoenolpyruvate + Diphosphate + AMP
   pyruvate, phosphate dikinase (EC 2.7.9.1): Arabidopsis thaliana PPDK (O23404); Clostridium symbiosum ppdK (P22983); Entamoeba histolytica PPDK (P37213); Flaveria bidentis Q39735; Flaveria brownii PPDK (Q39734); Miscanthus x giganteus C4ppdk1 (Q7XJK1); Saccharum hybrid; Triticum aestivum Q7XYB5; Zea mays PPDK1 (P11155)
   activators (+): K+; Mg2+; NH4+
   cofactors: Mg2+; NH4+
68. Pyruvate + GTP <-> Phosphoenolpyruvate + GDP
   pyruvate kinase (EC 2.7.1.40): Chlamydia trachomatis pyk (B0B7Q0); Corynebacterium glutamicum pyk (Q46078); Escherichia coli pykF (P0AD61); Lactococcus lactis subsp. lactis pyk (Q07637); Oryctolagus cuniculus PKM (P11974); Spinacia oleracea; Streptococcus mutans; Streptococcus sanguis; Synechococcus elongatus
   activators (+): Fructose 1,6-bisphosphate; Glucose 6-phosphate
   cofactors: K+; Mg2+
69. Pyruvate + H+ + NADPH <-> NADP+ + Lactate
   malate dehydrogenase (oxaloacetate-decarboxylating) (NADP+) (EC 1.1.1.40): Arabidopsis thaliana NADP-ME1 (O82191), NADP-ME4 (Q9CA83), NADP-ME2 (Q9LYG3), NADP-ME3 (Q9XGZ0)
70. Pyruvate + ATP <-> Phosphoenolpyruvate + ADP
   pyruvate kinase (EC 2.7.1.40): Amycolatopsis methanolica A0A076MW80; Arabidopsis thaliana PKP3 (Q93Z53), PKP2 (Q9FLW9), PKP1 (Q9LIK0); Bos taurus PKM (B3IVN4), PKLR (Q1JPG7); Brassica napus; Canis familiaris; Chlamydia trachomatis pyk (B0B7Q0); Columba livia; Coprinopsis lagopus; Corynebacterium glutamicum pyk (Q46078); Cupriavidus necator; Escherichia coli pykF (P0AD61); Homo sapiens PKM (P14618), PKLR (P30613); Lactococcus lactis subsp. cremoris pyk (A2RKA3); Lactococcus lactis subsp. lactis pyk (Q07637); Mucor rouxii; Mus musculus Pkm (P52480), Pklr (P53657); Mustela vison; Oryctolagus cuniculus PKM (P11974); Plasmodium falciparum; Rattus norvegicus Pklr (B1WBN9), Pkm (P11980), Pklr (P12928); Ricinus communis Q43117; Saccharomyces cerevisiae CDC19 (P00549), PCK1 (P10963), PYK2 (P52489); Saccharomyces pastorianus; Schistosoma mansoni; Spinacia oleracea; Streptococcus mutans; Streptococcus sanguis; Synechococcus elongatus; Toxoplasma gondii; Trachemys scripta; Trichomonas vaginalis TVAG_015950 (A2DP65), TVAG_373720 (A2FQR3); Trypanosoma brucei PYK1 (P30615), PYK2 (P30616); Trypanosoma cruzi; Ustilago maydis UMAG_00157 (A0A0D1E735); Zapus hudsonius; Zymomonas mobilis ZMO0152 (Q5NR78)
   activators (+): 2,3-Bisphosphoglycerate; 2-(2-Cyanoethenyl)-3-(1-pyrrolyl)-4,6-dimethylthieno[2,3-b]pyridine; 2-Deoxy-D-glucose 6-phosphate; 2-Deoxy-D-ribose 5-phosphate; 2-Hydroxy-5-(pyrimidine-4-yl)-6-[4-(trifluoromethyl)phenyl]-3-pyridinecarbonitrile; 5-Phospho-alpha-D-ribose 1-diphosphate; 6-Phosphogluconate; AMP; Aspartate; Citrate; Co2+; D-Arabinose 5-phosphate; D-Erythrose 4-phosphate; D-Fructose 1,6-bisphosphate; D-Fructose 6-phosphate; D-Galactose 6-phosphate; D-Glucosamine 6-phosphate; D-Glucose 6-phosphate; D-Mannose 6-phosphate; D-Ribose 1,5-bisphosphate; D-Ribose 5-phosphate; D-Ribulose 5-phosphate; D-Sedoheptulose 1,7-bisphosphate; D-Sedoheptulose 7-phosphate; D-Tagatose 1,6-bisphosphate; D-Tagatose 6-phosphate; D-Xylulose 5-phosphate; FDP; Fructose 1,6-bisphosphate; Fructose 1-phosphate; Fructose 2,6-bisphosphate; Fructose 6-phosphate; Glucose 1,6-bisphosphate; Glucose 1-phosphate; Glucose 6-phosphate; Glyceraldehyde 3-phosphate; Glycerate 3-phosphate; Glycerone phosphate; L-Aspartate; Mg2+; Mn2+; Phosphate; Ribose 5-phosphate; Ribulose 1,5-bisphosphate; alpha-Glycerol phosphate
   inhibitors (-): (E)-3-Cyanophosphoenolpyruvate; (E)-Phosphoenol-2-ketobutyrate; (Z)-Phosphoenol-2-ketobutyrate; 1-Hydroxycyclopropane carboxylic acid; 2,3-Bisphosphoglycerate; 2-Oxoglutarate; 2-Phospho-D-glycerate; 2-Phosphoglycolate; 3'-Isopropyl-3,5-diiodo-L-thyronine; 3,3'5-Triiodothyropropionic acid; AMP; Alanine; Ba2+; Ca2+; Chloroquine; Citrate; CrATP; Cu2+; D-Phospholactate; Diphosphate; Fructose 1,6-bisphosphate; GTP; Glutamate; Glycerate 3-phosphate; Hycanthone; Isocitrate; L-Alanine; L-Glutamate; L-Phenylalanine; L-Phospholactate; L-Thyroxine; Malate; Maleate; Mg2+; NaCl; Ni2+; Oxalate; Phenethylbiguanide; Phenylalanine; Phosphate; Potassium sulfate; Quercetin; Rutin; Triiodothyronine; Tromethamine; Zn2+
   cofactors: Co2+; Fructose 1,6-bisphosphate; Glucose 6-phosphate; K+; Mg2+; Mn2+; NH4+
71. Pyruvate + O2 + Coenzyme A <-> CO2 + Acetyl-CoA + H2O2
72. Pyruvate + NAD+ + Coenzyme A <-> NADH + H+ + CO2 + Acetyl-CoA
   dihydrolipoyl dehydrogenase (EC 1.2.4.2 2.3.1.61 1.8.1.4): Azotobacter vinelandii P18925, sucA (P20707), sucB (P20708)
   dihydrolipoyl dehydrogenase (EC 1.2.4.1 2.3.1.12 1.8.1.4): Bos taurus DLD (F1N206); Corynebacterium glutamicum; Enterococcus faecalis lpdA (Q835M1), aceF (Q835M2), pdhB (Q835M3), pdhA (Q835M4); Escherichia coli aceF (P06959), lpdA (P0A9P0), aceE (P0AFG8); Homo sapiens; Lactococcus lactis subsp. lactis; Mycobacterium tuberculosis lpdC (P9WHH9), dlaT (P9WIS7), aceE (P9WIS9); Solanum tuberosum; Sus scrofa DLD (P09623), PDHA1 (P29804)
   pyruvate dehydrogenase (acetyl-transferring) (EC 1.2.4.1): Escherichia coli aceE (P0AFG8); Homo sapiens PDHA1 (P08559), PDHB (P11177); Mycobacterium bovis; Mycobacterium smegmatis; Mycobacterium tuberculosis; Pisum sativum P52902, P52904; Scheffersomyces stipitis; Solanum tuberosum P52903, P81419
   dihydrolipoyllysine-residue (2-methylpropanoyl)transferase (EC 1.2.4.4 2.3.1.168): Bos taurus BCKDHA (P11178), DBT (P11181), BCKDHB (P21839); Oryctolagus cuniculus
   dihydrolipoyl dehydrogenase (EC 1.2.4.4 2.3.1.168 1.8.1.4): Homo sapiens; Rattus norvegicus Bckdha (P11960), Bckdhb (P35738), Dld (Q6P6R2), Dbt (Q99PU6)
   inhibitors (-): 3-Methyl-2-oxopentanoate; Thiamine 2-thiazolone diphosphate; Thiamine 2-thiothiazolone diphosphate; alpha-Ketovaline
   cofactors: Ca2+; Mg2+; Thiamine diphosphate
73. Pyruvate + Phosphate + O2 <-> CO2 + Acetyl phosphate + H2O2
   pyruvate oxidase (EC 1.2.3.3): Lactobacillus plantarum pox5 (P37063)
   cofactors: FAD; Mg2+; Mn2+; Thiamine diphosphate
74. GTP + Oxaloacetate <-> Phosphoenolpyruvate + CO2 + GDP
   phosphoenolpyruvate carboxykinase (GTP) (EC 4.1.1.32): Ascaris suum PEPCK (Q05893); Cavia porcellus; Gallus gallus PCK2 (P21642); Homo sapiens PCK1 (P35558); Mustela vison; Mycobacterium smegmatis pckG (Q9AGJ6); Rana catesbeiana; Rattus norvegicus Pck1 (P07379); Squalus acanthias; Sus scrofa
   phosphoenolpyruvate carboxykinase (ATP) (EC 4.1.1.49): Saccharomyces cerevisiae PCK1 (P10963)
   activators (+): 1,4-Dithiothreitol; Co2+; Fe2+; Mn2+; Urea; Zn2+
   inhibitors (-): Inosine-1-oxide 5'-diphosphate; K+; Na+
   cofactors: Co2+; Mg2+; Mn2+
75. Oxaloacetate <-> Pyruvate + CO2
   oxaloacetate decarboxylase (EC 4.1.1.112): Cavia porcellus; Homo sapiens; Lactococcus lactis subsp. lactis bv. Diacetylactis citM (Q7X4Z5); Rattus norvegicus Pck1 (P07379); Saccharomyces cerevisiae PCK1 (P10963)
   malate dehydrogenase (oxaloacetate-decarboxylating) (NADP+) (EC 1.1.1.40): Arabidopsis thaliana NADP-ME1 (O82191), NADP-ME4 (Q9CA83), NADP-ME2 (Q9LYG3), NADP-ME3 (Q9XGZ0); Homo sapiens ME1 (P48163)
   phosphoenolpyruvate carboxykinase (GTP) (EC 4.1.1.32): Rattus norvegicus Pck1 (P07379)
   cystathionine gamma-lyase (EC 4.4.1.1): Treponema denticola
   4-hydroxy-2-oxovalerate aldolase (EC 4.1.3.39): Burkholderia xenovorans LB400 bphI (P51015), bphJ (Q79AF6)
   4-hydroxy-2-oxoheptanedioate aldolase (EC 4.1.2.52): Escherichia coli hpcH (Q47098)
   4-hydroxy-2-oxoglutarate aldolase (EC 4.1.3.16): Bos taurus HOGA1 (Q0P5I5)
   4-hydroxy-4-methyl-2-oxoglutarate aldolase (EC 4.1.3.17): Pseudomonas putida Pput_1361 (A5W059)
   activators (+): GDP; Mn2+
   inhibitors (-): Phosphoenolpyruvate
   cofactors: Co2+; Mg2+; Mn2+
76. L-Lactate + Oxaloacetate <-> Pyruvate + Malate
77. ATP + Oxaloacetate <-> Phosphoenolpyruvate + ADP + CO2
   phosphoenolpyruvate carboxykinase (ATP) (EC 4.1.1.49): Anaerobiospirillum succiniciproducens pckA (O09460); Escherichia coli pckA (P22259); Saccharomyces cerevisiae PCK1 (P10963); Trypanosoma cruzi PEPCK (P51058)
   activators (+): Ca2+
   inhibitors (-): 3-Mercaptopicolinic acid
   cofactors: Mg2+; Mn2+
78. Phosphate + Oxaloacetate <-> Phosphoenolpyruvate + H2O + CO2
   phosphoenolpyruvate carboxylase (EC 4.1.1.31): Acholeplasma laidlawii; Arabidopsis thaliana PPC1 (Q9MAH0); Brassica napus C7DY59; Cucumis sativus; Escherichia coli ppc (P00864); Flaveria pringlei PPCA1 (Q01647); Flaveria trinervia PPCA (P30694), PPCC (Q9FV65), PPCB (Q9FV66); Methanothermobacter thermautotrophicus ppcA (O27026); Methanothermus sociabilis; Ricinus communis; Sorghum bicolor P15804, PEPC (P29195); Triticum aestivum; Zea mays PEP1 (P04711), PEP4 (P51059), Ppc1C (Q9SAZ6)
   activators (+): Acetyl-CoA; D-Glucose 6-phosphate; Fructose 6-phosphate; Glucose 6-phosphate; Glycerol 3-phosphate; Glycine; Mg2+
   inhibitors (-): 1-Hydroxycyclopropane carboxylic acid; Aspartate; Glutamate; Isocitrate; L-Aspartate; L-Glutamate; L-Malate; L-Phospholactate; Malate; Quercetin; Rutin; Succinate
   cofactors: Mg2+; Mn2+
79. Diphosphate + Oxaloacetate <-> Phosphoenolpyruvate + Phosphate + CO2
80. Diphosphate + Acetate <-> Phosphate + Acetyl phosphate
81. ATP + Acetate <-> ADP + Acetyl phosphate
   acetate kinase (EC 2.7.2.1): Enterococcus faecalis ackA (Q833H0); Escherichia coli ackA (P0A6A3); Lactococcus lactis subsp. cremoris; Lactococcus lactis subsp. lactis; Methanosarcina thermophila ackA (P38502)
   carbamate kinase (EC 2.7.2.2): Enterococcus faecalis arcC1 (P0A2X7), arcC2 (P59625)
   propionate kinase (EC 2.7.2.15): Salmonella typhimurium tdcD (O06961)
   activators (+): Guanidium chloride
   inhibitors (-): Adenosine 5-O-(3-thiotriphosphate); CrATP
   cofactors: Mg2+
82. ATP + Coenzyme A + Acetate <-> ADP + Phosphate + Acetyl-CoA
   acetate---CoA ligase (ADP-forming) (EC 6.2.1.13): Archaeoglobus fulgidus AF_1938 (O28341), AF_1211 (O29057); Methanocaldococcus jannaschii MJ0590 (Q58010); Pyrococcus furiosus acdBI (E7FHP1), acdAI (E7FI45), acdBII (Q8TZY8), acdAII (Q8U3D6)
83. ATP + Acetate <-> Diphosphate + 5'-O-[acetoxy(hydroxy)phosphoryl]adenosine
84. L-Lactate <-> D-Lactate
85. O2 + L-Lactate <-> H2O + CO2 + Acetate
86. L-Lactate <-> Formate + Acetaldehyde
87. NAD+ + L-Lactate <-> Pyruvate + NADH + H+
   L-lactate dehydrogenase (EC 1.1.1.27): Acholeplasma laidlawii; Anas platyrhynchos LDHB (P13743); Bacillus subtilis ldh (P13714); Bos taurus LDHA (P19858), LDHB (Q5E9B1); Bufo calamita; Enterococcus faecalis ldh2 (Q838C9), ldh1 (Q839C1); Escherichia coli metB (P00935); Gallus gallus LDHB (P00337), LDHA (P00340); Geobacillus stearothermophilus ldh (P00344); Hippoglossus stenolepis; Homo sapiens LDHA (P00338), LDHB (P07195); Ipomoea batatas; Lactobacillus brevis; Lactobacillus casei ldh (P00343); Lactobacillus curvatus; Lactobacillus helveticus ldh (O32765); Lactobacillus pentosus ldh (P56511); Lactobacillus plantarum ldh1 (P56512); Lactococcus lactis ldh (A2RKA4), ldh (D8KFT1), ldh (P0CI34); Lactococcus lactis subsp. cremoris ldh1 (P04034), ldh2 (P0C2T6), ldh (P0CI34); Lactococcus lactis subsp. lactis ldh1 (Q01462), ldh3 (Q9CGG8), ldh2 (Q9CII4); Leuconostoc mesenteroides; Meleagris gallopavo; Molinema dessetae; Mus musculus; Oenococcus oeni; Oryctolagus cuniculus LDHB (P13490), LDHA (P13491); Pediococcus damnosus; Pediococcus pentosaceus; Phasianus colchicus; Plasmodium berghei; Plasmodium falciparum P13774, Q27743, Q6VVP7, LDH-P (Q71T02), Q76NM3; Plasmodium malariae Q6JH31; Plasmodium ovale Q6JH32; Plasmodium vivax LDH (Q4PRK9), Q6JH30; Pterocnemia pennata; Rana catesbeiana; Rana perezi; Rattus norvegicus; Schistosoma mansoni; Sphyraena argentea ldha (O13276); Sphyraena barracuda; Sphyraena idiastes ldha (O13277); Sphyraena lucasana ldha (O13278); Squalus acanthias ldha (P00341); Streptococcus mutans ldh (P26283); Streptococcus pyogenes; Streptococcus pyogenes serotype M49 ldh (B5XLJ8); Struthio camelus; Sus scrofa LDHB (P00336); Thunnus sp.; Toxoplasma gondii
   D-lactate dehydrogenase (EC 1.1.1.28): Rattus norvegicus
   With NAD(+) or NADP(+) as acceptor (EC 1.1.1): Lactobacillus confusus P14295
   activators (+): 2-Oxoglutarate; Co2+; FDP; Fructose 1,6-bisphosphate; Mn2+; Oxamate; Phosphate
   inhibitors (-): 1,1'-Dideoxygossylic acid; 2-Oxoglutarate; 3-Pyridinealdehyde dinucleotide; 7-Benzoyl-2,3-dihydroxy-6-methyl-4-n-propyl-1-naphthoic acid; ADP; ATP; Cupric sulfate; Deamino-NAD+; Gossylic iminolactone; Gossylic lactone; Gossylic nitrile 1,1'-diacetate; Gossylic nitrile 1,1'-divalerate; Gossypol; Hycanthone; Mercuric chloride; N-4-Methylbenzyloxamic acid; Oxalate; Oxamate; Phosphate; Phosphoenolpyruvate; p-Hydroxymercuribenzoate; thio-NAD+
   cofactors: Mg2+
88. H2O + Acetyl-CoA <-> Coenzyme A + Acetate
   2-isopropylmalate synthase (EC 2.3.3.13): Mycobacterium tuberculosis leuA (P9WQB3)
   acetyl-CoA hydrolase (EC 3.1.2.1): Gallus gallus HMGCS1 (P23228); Rattus norvegicus; Wickerhamomyces anomalus EAT1 (A0A1E3P8S6)
   (S)-methylmalonyl-CoA hydrolase (EC 3.1.2.17): Rattus norvegicus
   carboxymethylproline synthase (EC 2.3.1.226): Erwinia carotovora carB (Q9XB60)
   4-hydroxybenzoyl-CoA thioesterase (EC 3.1.2.23): Arthrobacter sp. fcbC (Q04416)
   acyl-CoA hydrolase (EC 3.1.2.20): Homo sapiens ACOT13 (Q9NPJ3)
   hydroxymethylglutaryl-CoA synthase (EC 2.3.3.10): Gallus gallus HMGCS1 (P23228)
   enzyme (EC ): Mammalia
   homoserine O-acetyltransferase (EC 2.3.1.31): Saccharomyces cerevisiae MET2 (P08465)
   Thiolester hydrolases (EC 3.1.2): Escherichia coli entH (P0A8Y8)
   palmitoyl-CoA hydrolase (EC 3.1.2.2): Homo sapiens THEM4 (Q5T1C6)
   Carboxylic ester hydrolases (EC 3.1.1): Penicillium brevicompactum mpaH' (A0A0B5LB55)
   cofactors: Magnesium chloride
89. Acetyl-CoA + Formate <-> Pyruvate + Coenzyme A
   formate C-acetyltransferase (EC 2.3.1.54): Enterococcus faecalis; Lactococcus lactis subsp. cremoris; Lactococcus lactis subsp. lactis pfl (O32797); Streptococcus bovis pfl (O66391); Streptococcus mutans pfl (Q59934)
   inhibitors (-): Glyceraldehyde 3-phosphate; Glycerone phosphate
90. Phosphate + Acetyl-CoA <-> Coenzyme A + Acetyl phosphate
   phosphate acetyltransferase (EC 2.3.1.8): Escherichia coli pta (P0A9M8); Lactococcus lactis subsp. cremoris; Lactococcus lactis subsp. lactis; Methanosarcina thermophila pta (P38503)
   phosphate butyryltransferase (EC 2.3.1.19): Clostridium acetobutylicum
91. H2O + Acetyl-CoA + 2-Oxopentanoate <-> Coenzyme A + 2-Propylmalate
   2-isopropylmalate synthase (EC 2.3.3.13): Mycobacterium tuberculosis leuA (P9WQB3)
92. 2 Acetyl-CoA <-> Coenzyme A + Acetoacetyl-CoA
   acetyl-CoA C-acetyltransferase (EC 2.3.1.9): Arabidopsis thaliana PED1 (Q56WD9); Candida tropicalis PACTA (Q12598); Clostridium acetobutylicum thlA (P45359); Enterococcus faecalis EF_1364 (Q835L3), mvaE (Q9FD70); Helianthus annuus; Homo sapiens ACAT1 (P24752); Rattus norvegicus Acat1 (P17764), Acat2 (Q5XI22); Rhizobium sp. (Cicer); Sus scrofa LCTHIO (Q9TUF6); Thermus thermophilus; Zoogloea ramigera
   acetyl-CoA C-acyltransferase (EC 2.3.1.16): Candida tropicalis P33290; Escherichia coli fadA (P21151), fadB (P21177); Helianthus annuus; Mycobacterium tuberculosis fadA5 (I6XHI4), fadA6 (I6XHJ3); Rattus norvegicus Acaa1b (P07871), Scp2 (P11915), Acaa2 (P13437), Acaa1a (P21775)
   [acyl-carrier-protein] S-acetyltransferase (EC 2.3.1.38): Streptomyces collinus
   activators (+): K+; KCl; NaCl
   cofactors: Mg2+
93. NAD+ + Coenzyme A + Acetaldehyde <-> NADH + H+ + Acetyl-CoA
   acetaldehyde dehydrogenase (acetylating) (EC 1.2.1.10): Burkholderia xenovorans bphI (P51015), TTHB246 (Q53WI0), bphJ (Q79AF6); Burkholderia xenovorans LB400 bphI (P51015), bphJ (Q79AF6); Clostridium beijerinckii; Thermus thermophilus bphI (P51015), TTHB247 (Q53WH9), TTHB246 (Q53WI0)
   butanal dehydrogenase (EC 1.2.1.57): Clostridium acetobutylicum
94. H2O + NADP+ + Acetaldehyde <-> H+ + NADPH + Acetate
   aldehyde dehydrogenase [NAD(P)+] (EC 1.2.1.5): Homo sapiens; Saccharomyces cerevisiae ALD5 (P40047), ALD4 (P46367)
   aldehyde dehydrogenase (NAD+) (EC 1.2.1.3): Equus caballus ALDH2 (P12762)
   aminobutyraldehyde dehydrogenase (EC 1.2.1.19): Escherichia coli patD (P77674)
   aldehyde dehydrogenase (NADP+) (EC 1.2.1.4): Arthrobacter nicotinovorans aldh (Q8GAK7); Escherichia coli aldB (P37685); Rattus norvegicus; Saccharomyces cerevisiae ALD6 (P54115)
   2,5-dioxovalerate dehydrogenase (EC 1.2.1.26): Acinetobacter baylyi ACIAD0131 (Q6FFQ0)
   phenylacetaldehyde dehydrogenase (EC 1.2.1.39): Aromatoleum aromaticum ebA4954 (Q5P171)
   L-glutamate gamma-semialdehyde dehydrogenase (EC 1.2.1.88): Homo sapiens
   activators (+): Mg2+
95. NAD+ + H2O + Acetaldehyde <-> NADH + H+ + Acetate
   aldehyde dehydrogenase (NAD+) (EC 1.2.1.3): Bos taurus ALDH2 (P20000); Capra hircus; Equus caballus ALDH2 (P12762); Homo sapiens ALDH1A1 (P00352), ALDH2 (P05091), ADH1A (P07327), ALDH9A1 (P49189); Mus musculus; Rattus norvegicus Aldh1a7 (P13601), Aldh1a1 (P51647)
   aldehyde dehydrogenase [NAD(P)+] (EC 1.2.1.5): Homo sapiens ALDH3A1 (P30838); Rattus norvegicus Aldh3a1 (P11883); Saccharomyces cerevisiae
   long-chain-aldehyde dehydrogenase (EC 1.2.1.48): Homo sapiens
   succinate-semialdehyde dehydrogenase (NAD+) (EC 1.2.1.24): Homo sapiens ALDH5A1 (P51649)
   With NAD(+) or NADP(+) as acceptor (EC 1.2.1): Rattus norvegicus Q7M053
   aminobutyraldehyde dehydrogenase (EC 1.2.1.19): Escherichia coli patD (P77674)
   retinal dehydrogenase (EC 1.2.1.36): Homo sapiens ALDH1A1 (P00352)
   L-aminoadipate-semialdehyde dehydrogenase (EC 1.2.1.31): Ctenopharyngodon idella aldh7a1 (P84463)
   enzyme (EC ): Saccharomyces cerevisiae
   fluoroacetaldehyde dehydrogenase (EC 1.2.1.69): Streptomyces cattleya SCAT_0945 (F8JX40)
   L-glutamate gamma-semialdehyde dehydrogenase (EC 1.2.1.88): Homo sapiens
   inhibitors (-): 3-Benzyl-7,8-diacetoxy-2-methylchromone; 3-Phenyl-7-hydroxyflavone; 4'-Isopropylisoflavone; 7-Chloro-4A,5,6,7,8,8A-hexahydro-4-methyl-3-phenylcoumarin; 7-Hydroxy-4-phenylcoumarin; 7-Methyl-4-phenyl-3,4-dihydrocoumarin; ADPribose; Acacetin; Chloral hydrate; Daidzin; Disulfiram; Flavone; Genistein 7-O-beta-D-glucoside; Ononin; Prunetin; S-Methyl-N,N-diethylthiocarbamate sulfoxide; thio-NAD+
96. NAD+ + Lactaldehyde <-> NADH + H+ + Methylglyoxal
   methylglyoxal reductase (NADH-dependent) (EC 1.1.1.78): Rattus norvegicus
   aldehyde reductase (EC 1.1.1.21): Candida tenuis
   glycerol dehydrogenase (EC 1.1.1.6): Escherichia coli
   inhibitors (-): Iodoacetic acid; N-Ethylmaleimide; p-Chloromercuribenzoate
97. NADP+ + L-Lactaldehyde <-> H+ + NADPH + Methylglyoxal
   aldehyde reductase (EC 1.1.1.21): Homo sapiens AKR1B10 (O60218), AKR1B1 (P15121)
   methylglyoxal reductase (NADPH-dependent) (EC 1.1.1.283): Saccharomyces cerevisiae
98. NAD+ + H2O + L-Lactaldehyde <-> NADH + H+ + L-Lactate
   lactaldehyde dehydrogenase (EC 1.2.1.22): Escherichia coli aldA (P25553); Saccharomyces cerevisiae
   aldehyde dehydrogenase (NAD+) (EC 1.2.1.3): Capra hircus
   activators (+): Reduced glutathione
99. Enol-Oxaloacetate <-> H2O + Acetylenedicarboxylate
100. H2O + Acetyl phosphate <-> Phosphate + Acetate
   acylphosphatase (EC 3.6.1.7): Bos taurus ACYP1 (P41500)
101. Coenzyme A + 5'-O-[acetoxy(hydroxy)phosphoryl]adenosine <-> AMP + Acetyl-CoA
102. Coenzyme A + 2-Propylmalate <-> Acetyl-CoA + 2-Oxopentanoate
103. H2O + Acetylenedicarboxylate <-> Pyruvate + CO2